# Filanesib (USAN/INN)
KEGG drug D11754

[Properties]
- Formula: C20H22F2N4O2S
- Exact mass: 420.1432
- Mol weight: 420.48

[Efficacy]
- Antineoplastic, Kinesin spindle protein inhibitor

[Comment]
- Chemical structure group: DG03097

[Cross-references]
- CAS: 885060-09-3
- PubChem: 405226620
- PDB-CCD: GCE[PDBj]
